PNLDC1 (Homo sapiens): relations recorded in Comparative Toxicogenomics Database

PNLDC1 is affected by Copper [PMID 24690739]; Lactic Acid [PMID 30851411]; Licochalcone B [PMID 33647349]; Zinc deficiency [PMID 18593933]; aflatoxin B1 [PMID 27153756]; aristolochic acid A [PMID 33212167]; bisphenol A [PMID 31601247]; disulfiram [PMID 24690739]; methylisothiazolinone [PMID 31629900]; nickel atom [PMID 24768652].